An enzyme class
Reactions measured:
- S-Adenosyl-L-methionine + G(5')pppR-RNA <-> S-Adenosyl-L-homocysteine + m7G(5')pppR-RNA
- S-Adenosyl-L-methionine + GTP <-> S-Adenosyl-L-homocysteine + m7GTP
- S-Adenosyl-L-methionine + GpppA <-> S-Adenosyl-L-homocysteine + m7GpppA
- S-Adenosyl-L-methionine + GDP <-> S-Adenosyl-L-homocysteine + m7GDP

EC 2.1.1.56, mRNA (guanine-N7-)-methyltransferase (SABIO-RK enzyme)
Other names: S-adenosyl-L-methionine:mRNA (guanine-N7-)-methyltransferase; messenger ribonucleate guanine 7-methyltransferase; guanine-7-methyltransferase; messenger RNA guanine 7-methyltransferase; S-adenosyl-L-methionine:mRNA (guanine-7-N-)-methyltransferase
Class: Transferases > Transferring one-carbon groups > Methyltransferases